PRNP homooligomer
Homo sapiens, CORUM

The non-fibrillar particles, with masses equivalent to 14-28 PrP molecules, are the most efficient initiators of TSE disease.

Functions: neuron differentiation
Purification: blue native page
Reference: PMID 16148934

Subunits (1):
- PRNP (prion protein (Kanno blood group)): Major prion protein
